Organism: Homo sapiens
Source: CollecTRI2
Regulator class: transcription cofactor
Content: signed links from curated resources and from text mining of abstracts (ExTRI2); counts in brackets are statements of an increase or a decrease

Activated targets (11):
- CDKN1A (cyclin dependent kinase inhibitor 1A): ExTRI2 (2 up, 0 down); PMID 16103879, 18234968
- IGF2 (insulin like growth factor 2): ExTRI2; PMID 16247461
- MMP9 (matrix metallopeptidase 9): ExTRI2; PMID 37056382
- BCL2 (BCL2 apoptosis regulator): ExTRI2; PMID 37056382
- PCNA (proliferating cell nuclear antigen): ExTRI2; PMID 37056382
- BCOR (BCL6 corepressor): ExTRI2; PMID 27914109
- CDKN3 (cyclin dependent kinase inhibitor 3): ExTRI2; PMID 16103879
- SSX2 (SSX family member 2): ExTRI2; PMID 26947017
- CCND1 (cyclin D1): ExTRI2; PMID 37056382
- SS18 (SS18 subunit of BAF chromatin remodeling complex): ExTRI2; PMID 20198325
- NCOA3 (nuclear receptor coactivator 3): ExTRI2 (2 up, 0 down); PMID 21454665

Repressed targets (6):
- BBC3 (BCL2 binding component 3): ExTRI2; PMID 18234968
- CDH1 (cadherin 1): ExTRI2 (1 up, 3 down); PMID 16849535, 24228088
- MDM2 (MDM2 proto-oncogene): ExTRI2 (1 up, 2 down); PMID 18234968
- MYLK (myosin light chain kinase): ExTRI2; PMID 20198325
- PMAIP1 (phorbol-12-myristate-13-acetate-induced protein 1): ExTRI2; PMID 18234968
- TP53 (tumor protein p53): ExTRI2 (0 up, 2 down); PMID 18234968

Targets with no sign in the literature, given a positive sign by the database's default rules (2):
- ERBB2 (erb-b2 receptor tyrosine kinase 2): ExTRI2; PMID 15641030
- TBC1D25 (TBC1 domain family member 25): ExTRI2; PMID 8825641

Regulator: SSX1 (SSX family member 1)
